ZNF793: innate immunity interactions
Curated in InnateDB. Organism: Homo sapiens.

- LYL1 interacts with ZNF793 (physical association; ZNF793 dna). chromatin immunoprecipitation array, lymphocyte, chronic myeloid leukemia cell line, PMID 18160048